Organism: Pseudomonas aeruginosa PAO1
Location: Cytoplasm. Cell inner membrane; Peripheral membrane protein
General function: Involved in oxidoreductase activity, acting on NADH or NADPH
Specific function: NDH-1 shuttles electrons from NADH, via FMN and iron- sulfur (Fe-S) centers, to quinones in the respiratory chain. The immediate electron acceptor for the enzyme in this species is believed to be ubiquinone. Couples the redox reaction to proton translocation (for every two electrons transferred, four hydrogen ions are translocated across the cytoplasmic membrane), and thus conserves the redox energy in a proton gradient

Reactions:
"a menaquinone" + 4 Hydrogen ion + NADH => "a menaquinol" + NAD
4 Hydrogen ion + NADH + "a menaquinone" => NAD + "a menaquinol"
NADH + Hydrogen ion + ETR-Quinones => NAD+ + ETR-Quinols

Metabolites:
2-Demethylmenaquinol 8; 2-Demethylmenaquinone 8; Hydrogen ion; Hydroquinone; Menaquinol 8; NAD; NADH; Quinone; Ubiquinol-1; Ubiquinol-8; Ubiquinone-1; Ubiquinone-8

Gene Ontology:
Function: binding; catalytic activity; cofactor binding; NAD or NADH binding; NADH dehydrogenase (quinone) activity; NADH dehydrogenase (ubiquinone) activity; NADH dehydrogenase activity; nucleotide binding; oxidoreductase activity; oxidoreductase activity, acting on NADH or NADPH; quinone binding
Process: metabolic process; oxidation reduction

Protein: NADH-quinone oxidoreductase subunit C/D (nuoC, PA2639); also called NADH dehydrogenase I subunit C/D, NDH-1 subunit C/D, NUO3/NUO4